MNXR203487: reaction in the MetaNetX namespace

Reaction: (Z)-2-aminoethene-1-sulfonate (MNXM1411917) + H(+) (MNXM1) = 2-oxoethane-1-sulfonamide (MNXM1411918)
Mass and charge balanced.
Compounds:
- (Z)-2-aminoethene-1-sulfonate (MNXM1411917; chebi:231959), C2H4NO3S, charge -1, SMILES N/C=C\S(=O)(=O)[O-]
- H(+) (MNXM1; mnx:PROTON), H, charge 1, SMILES [H+]
- 2-oxoethane-1-sulfonamide (MNXM1411918; chebi:231960), C2H5NO3S, charge 0, SMILES NS(=O)(=O)CC=O

The same reaction in each source database:
- Rhea 82023: (Z)-2-aminoethene-1-sulfonate + H(+) = 2-oxoethane-1-sulfonamide
